KE8 : Increase, Vascular Resistance leads to Hypertension
Key event relationship 983, AOP-Wiki
Upstream event: KE8 : Increase, Vascular Resistance
Downstream event: Hypertension

Taxa (evidence): Homo sapiens (high), Rattus norvegicus (low)
Life stages: Adults (high)
Sex: Unspecific (high)

Part of:
- Peptide Oxidation Leading to Hypertension (AOP 149)

Description:
Hypertension is characterized partly by elevated systemic vascular resistance which is caused by alterations to vascular tone (towards vasoconstriction) over time (Lee and Griendling, 2008). As blood vessels constrict, the available volume in the vessel lumen for blood flow is restricted, resulting in elevated blood pressure.
Note : The role of the heart in the maintenace (and change) of blood pressure over time is not part of this AOP, however it is of critical importance for the development of hypertension.

Biological plausibility:
It is well-established that increased systemic vascular resistance (SVR), increased vascular stiffness and increased vascular reactivity contribute to the pathophysiology of hypertension (Foëx and Sear, 2004; Mayet and Hughes, 2003; Brandes et al., 2014); thus biological plausibility is strong for increased SVR leading to hypertension. This is observed in patients with hypertension (Chan et al., 2016).

Empirical evidence:
Include consideration of temporal concordance here
Empirical support for SVR leading to hypertension is moderate based on several human studies showing a dose-dependent change in SVR and hypertension following treatment with eNOS inhibitors L-NMMA and L-NAME. Whilst the acute changes in SVR on blood pressure in the context of endothelial NO production is well characterised, the linkage between chronically elevated SVR and hypertension is more complicated, due to the roles of the heart, nervous system and kidneys. Given that this AOP is focused on endothelial NO production, other AOPs are required to capture the roles of these other important biological processes on chronic SVR changes and hypertension, hence the rating of "moderate".
Intravenous infusion of L-NMMA (0.1, 1.0, 3.0 mg/kg/min) for 15 minutes led to a dose-dependent increase in SVR and mean arterial pressure compared to saline infusion in eight healthy men (Wilkinson et al., 2002). SVR increased from 31±2 (arbitrary units) at baseline to 57±4 at the highest dose, while mean arterial pressure increased from 86±2 mmHg baseline to 91±2 mmHg at the highest concentration. Infusion of L-NMMA (1.0 mg/kg/min) caused an increase in systolic blood pressure by 15% and SVR by 63% in 11 healthy volunteers after three minutes (Stamler et al., 1994). The study also demonstrated a dose-dependent increase in both events with five different doses of L-NMMA (0.01, 0.03, 0.1, 0.3 and 1 mg/kg/min). In another study, fifteen healthy men were intravenously infused with L-NAME at lower doses (0.25-0.75 mg/kg) for eight minutes, resulting in increased arterial pressure and SVR (McVeigh et al., 2001). Infusion with L-arginine, an eNOS substrate, restored function, specifically SVR and small artery compliance to baseline. L-NMMA (3 mg/kg) for five minutes increased mean arterial pressure by 10% and increased SVR by 46% in eight healthy subjects (Haynes et al., 1993). One experiment in rats showed that L-NAME increased SVR, aortic stiffness, and blood pressure (Nakmareong et al., 2012). Overall, these studies demonstrated that SVR and hypertension are modulated together by eNOS inhibitors.

Uncertainties and inconsistencies:
One study showed that infusion of L-NMMA (6 mg/kg) resulted in increased SVR and only a modest increase in blood pressure. Changes in diastolic blood pressure were observed to be more pronounced in healthy men, than systolic blood pressure (Brett et al., 1998), and infusion of L-arginine (an eNOS substrate) had no significant effect.
As mentioned above, other AOPs are necessary to capture understanding and assess the evidence surrounding the roles of the heart, kidney and nervous system in order to get the full picture of the linkage between chronic changes in SVR and hypertension.

Quantitative understanding:
Is it known how much change in the first event is needed to impact the second? Are there known modulators of the response-response relationships? Are there models or extrapolation approaches that help describe those relationships?
Mean arterial pressure is calculated from cardiac output and SVR. Therefore, theoretically, any change in SVR will impact the mean arterial pressure. The studies mentioned above showed that a small change for SVR such as from 31±2 (arbitrary units) at baseline to 35 ± 2 was able to change the arterial pressure from 86±2 mmHg to 91±2 mmHg (Wilkinson et al., 2002). This trend was also observed by Stamler et al. (1994) and McVeigh et al. (2001).

Taxonomic applicability:
Studies supporting this key event relationship were performed in humans and rats.

References:
Brandes, R.P. (2014). Endothelial dysfunction and hypertension. Hypertension 64, 924–928.
Brett, S.E., Cockcroft, J.R., Mant, T.G., Ritter, J.M., and Chowienczyk, P.J. (1998). Haemodynamic effects of inhibition of nitric oxide synthase and of L-arginine at rest and during exercise. J. Hypertens. 16, 429–435.
Chan, S.S., Tse, M.M., Chan, C.P., Tai, M.C., Graham, C.A., and Rainer, T.H. (2016). Haemodynamic changes in emergency department patients with poorly controlled hypertension. Hong Kong Med. J. Xianggang Yi Xue Za Zhi Hong Kong Acad. Med. 22, 116–123.
Foëx, P., and Sear, J.W. (2004). Hypertension: pathophysiology and treatment. Contin. Educ. Anaesth. Crit. Care Pain 4, 71–75.
Haynes, W.G., Noon, J.P., Walker, B.R., and Webb, D.J. (1993). Inhibition of nitric oxide synthesis increases blood pressure in healthy humans. J. Hypertens. 11, 1375–1380.
Lee, M.Y., and Griendling, K.K. (2008). Redox signaling, vascular function, and hypertension. Antioxid. Redox Signal. 10, 1045–1059.
Mayet, J., and Hughes, A. (2003). Cardiac and vascular pathophysiology in hypertension. Heart Br. Card. Soc. 89, 1104–1109.
McVeigh, G.E., Allen, P.B., Morgan, D.R., Hanratty, C.G., and Silke, B. (2001). Nitric oxide modulation of blood vessel tone identified by arterial waveform analysis. Clin. Sci. Lond. Engl. 1979 100, 387–393.
Nakmareong, S., Kukongviriyapan, U., Pakdeechote, P., Kukongviriyapan, V., Kongyingyoes, B., Donpunha, W., Prachaney, P., and Phisalaphong, C. (2012). Tetrahydrocurcumin alleviates hypertension, aortic stiffening and oxidative stress in rats with nitric oxide deficiency. Hypertens. Res. Off. J. Jpn. Soc. Hypertens. 35, 418–425.
Silva, B.R., Pernomian, L., and Bendhack, L.M. (2012). Contribution of oxidative stress to endothelial dysfunction in hypertension. Front. Physiol. 3, 441.
Stamler, J.S., Loh, E., Roddy, M.A., Currie, K.E., and Creager, M.A. (1994). Nitric oxide regulates basal systemic and pulmonary vascular resistance in healthy humans. Circulation 89, 2035–2040.
Wilkinson, I.B., MacCallum, H., Cockcroft, J.R., and Webb, D.J. (2002). Inhibition of basal nitric oxide synthesis increases aortic augmentation index and pulse wave velocity in vivo. Br. J. Clin. Pharmacol. 53, 189–192.